Regulog: SsuR - Corynebacteriaceae
Species: Corynebacteriaceae
Database: RegPrecise 3
Biological process: Sulfur metabolism
Effector: Sulfite; Sulfate
Regulator family: ROK
Regulator type: Transcription factor
Regulation mode: activator
Genomes: Corynebacterium glutamicum ATCC 13032 (9 genes); Corynebacterium amycolatum SK46 (4 genes)
Most common sites: ATATCCAGCCCGAAAAT, ATATCCAATATGGAAGA, TCATTCAGGGTGAATGC, AGTTTCACGCTGGTTGA, TTTTACAACGTGAATAT, ATATTCACGTTGTAAAA

Regulated gene orthologs, most conserved first:
- ssuD (Alkanesulfonate monoxygenase): 2 of 2 genomes (cg1376, CORAM0001_0384)
- ssuI (Predicted flavin-dependent reductase): 2 of 2 genomes (cg1147, CORAM0001_0383)
- seuA (Predicted monooxygenase): 2 of 2 genomes (cg1151, CORAM0001_0382)
- ssuC (Sulfonate ABC transporter, permease protein): 1 of 2 genomes (cg1377)
- ssuB (Sulfonate ABC transporter, ATP-binding protein): 1 of 2 genomes (cg1379)
- ssuA (Sulfonate ABC transporter, substrate-binding protein): 1 of 2 genomes (cg1380)
- seuB (Predicted monooxygenase): 1 of 2 genomes (cg1152)
- seuC (Predicted monooxygenase): 1 of 2 genomes (cg1153)
- ssuR (Sulfur metabolism transcriptional regulator SsuR, ROK family): 1 of 2 genomes (CORAM0001_0385)
